A compound

[Properties]
- Formula: C14H30N4O4
- Exact mass: 318.2267
- Mol weight: 318.4124

Name of this compound: Istamycin Y0
KEGG compound C17985

[Cross-references]
- CAS: 73491-61-9
- PubChem: 96024205
- ChEBI: 81436
- NIKKAJI: J122.682G
